ophiobolin F synthase
KEGG ortholog K18685
Symbol: ACOS
EC: 4.2.3.145

Reactions catalysed
* all-trans-Pentaprenyl diphosphate + H2O <=> Ophiobolin F + Diphosphate (R10762)

Functional classification
* KEGG Orthology (KO) > Not Included in Pathway or Brite > Unclassified: metabolism > Enzymes with EC numbers
* Enzymes > 4. Lyases > 4.2  Carbon-oxygen lyases > 4.2.3  Acting on phosphates > 4.2.3.145  ophiobolin F synthase

References
* Chiba R et al. Identification of ophiobolin F synthase by a genome mining approach: a sesterterpene synthase from Aspergillus clavatus. Org Lett 15:594-7 (2013) doi:10.1021/ol303408a
